MNXR107498: (S)-allantoin amidohydrolase

Reaction: H(+) (MNXM1) + allantoate (MNXM584) = (S)-allantoin (MNXM91795) + H2O (WATER)
Mass and charge balanced.
Compounds:
- H(+) (MNXM1; mnx:PROTON), H, charge 1, SMILES [H+]
- allantoate (MNXM584; chebi:17536), C4H7N4O4, charge -1, SMILES NC(=O)NC(NC(N)=O)C(=O)[O-]
- (S)-allantoin (MNXM91795; chebi:15678), C4H6N4O3, charge 0, SMILES NC(=O)N[C@H]1NC(=O)NC1=O
- H2O (WATER; mnx:WATER), H2O, charge 0, SMILES [H]O[H]
EC numbers: 3.5.2.5 (allantoinase)

The same reaction in each source database:
- KEGG R02425 ((S)-allantoin amidohydrolase): (S)-Allantoin + H2O <=> Allantoate
- MetaCyc ALLANTOINASE-RXN: (S)-(+)-allantoin + H2O => H+ + allantoate
- Rhea 17029: (S)-allantoin + H2O = allantoate + H(+)
- SABIO-RK 2360: H2O + (S)(+)-Allantoin = Allantoate
- ModelSEED rxn15334 ((S)(+)-Allantoin amidohydrolase; (S)-allantoin amidohydrolase; R02425; allantoinase): H2O + (S)(+)-Allantoin = H+ + Allantoate
- ModelSEED rxn19140 (allantoinase; (S)(+)-Allantoin amidohydrolase; (S)-allantoin amidohydrolase; ALLANTOINASE-RXN.r): H2O + (S)(+)-Allantoin = H+ + Allantoate
- ModelSEED rxn19141 (allantoinase; (S)(+)-Allantoin amidohydrolase; (S)-allantoin amidohydrolase; ALLANTOINASE-RXN.x): H2O + (S)(+)-Allantoin = H+ + Allantoate
